Relations of Homo sapiens MIR501 in Comparative Toxicogenomics Database, through Pathway Commons

MIR501 is affected by (S)-colchicine [PMID 35134991]; 17beta-estradiol [PMID 22950660, 36828454]; Carbon [PMID 26068961]; Glyphosate [PMID 28711546]; Resveratrol [PMID 25605016]; formaldehyde [PMID 21147603]; hydrogen peroxide [PMID 26339600]; progesterone [PMID 22950660]; zearalenone [PMID 36828454].